TPP - Streptococcaceae
Streptococcaceae, RegPrecise 3

Biological process: Thiamine biosynthesis
Effector: Thiamine pyrophosphate
Regulator family: RF00059
Regulator type: RNA regulatory element
Genomes: Streptococcus pyogenes M1 GAS (1 genes); Streptococcus pneumoniae TIGR4 (15 genes); Streptococcus agalactiae 2603V/R (9 genes); Streptococcus mutans UA159 (1 genes); Streptococcus uberis 0140J (1 genes); Lactococcus lactis subsp. cremoris SK11 (4 genes); Lactococcus lactis subsp. lactis Il1403 (4 genes); Streptococcus thermophilus CNRZ1066 (1 genes); Streptococcus mitis B6 (4 genes); Streptococcus sanguinis SK36 (3 genes); Streptococcus suis 05ZYH33 (5 genes); Streptococcus gordonii str. Challis substr. CH1 (4 genes); Streptococcus dysgalactiae subsp. equisimilis GGS_124 (1 genes); Streptococcus equi subsp. zooepidemicus MGCS10565 (1 genes); Streptococcus gallolyticus UCN34 (8 genes)

Regulated gene orthologs, most conserved first:
- thiT (Substrate-specific component ThiT of thiamin ECF transporter): 11 of 15 genomes (SPy0600, SAG0817, SMU.706c, SUB0597, LACR_0359, L116212, str1571, SSU05_0523, SDEG_0615, Sez_0708, GALLO_0703)
- thiD (Phosphomethylpyrimidine kinase (EC 2.7.4.7)): 6 of 15 genomes (SP_0726, SAG0840, LACR_1376, L0200, SSU05_0733, GALLO_1180)
- thiM (Hydroxyethylthiazole kinase (EC 2.7.1.50)): 6 of 15 genomes (SP_0724, SAG0841, LACR_1377, L94809, SSU05_0734, GALLO_1179)
- thiE (Thiamin-phosphate pyrophosphorylase (EC 2.5.1.3)): 6 of 15 genomes (SP_0725, SAG0842, LACR_1375, L0201, SSU05_0735, GALLO_1178)
- thiX (Thiamin ABC transporter, transmembrane component): 4 of 15 genomes (SP_2198, smi_2049, SSA_2353, SGO_2101)
- thiY (Thiamin ABC transporter, substrate-binding component): 4 of 15 genomes (SP_2197, smi_2048, SSA_2352, SGO_2100)
- thiZ (Thiamin ABC transporter, ATPase component): 4 of 15 genomes (SP_2196, smi_2047, SSA_2351, SGO_2099)
- COG0011 (Cytoplasmic thiamin-binding component of thiamin ABC transporter, COG0011 family): 3 of 15 genomes (SP_2199, smi_2050, SGO_2102)
- tenA (Thiaminase II (EC 3.5.99.2)): 3 of 15 genomes (SP_0722, SAG0839, GALLO_1181)
- thiW (Substrate-specific component ThiW of predicted thiazole ECF transporter): 3 of 15 genomes (SP_0723, SAG0835, GALLO_1184)
- ykoE (Substrate-specific component YkoE of thiamin-regulated ECF transporter for HydroxyMethylPyrimidine): 2 of 15 genomes (SP_0719, SAG0836)
- ykoD (Duplicated ATPase component YkoD of energizing module of thiamin-regulated ECF transporter for HydroxyMethylPyrimidine): 2 of 15 genomes (SP_0720, SAG0837)
- ykoC (Transmembrane component YkoC of energizing module of thiamin-regulated ECF transporter for HydroxyMethylPyrimidine): 2 of 15 genomes (SP_0721, SAG0838)
- SSU05_0732 (putative HAD-superfamily hydrolase / phosphatase): 2 of 15 genomes (SSU05_0732, GALLO_1182)
